Pathway: glycine biosynthesis
Organism: Rickettsia akari (strain Hartford)

Class: Amino-acid biosynthesis

Sub-pathway: glycine from L-serine
Step 1 of 1: Serine hydroxymethyltransferase, gene glyA (A1C_05770), UniProt A8GPR4, EC 2.1.2.1
  (6R)-5,10-methylene-5,6,7,8-tetrahydrofolate + glycine + H2O = (6S)-5,6,7,8-tetrahydrofolate + L-serine [RHEA:15481]
  Cofactors: pyridoxal 5'-phosphate
  Location: Cytoplasm
  Function: Catalyzes the reversible interconversion of serine and glycine with tetrahydrofolate (THF) serving as the one-carbon carrier. This reaction serves as the major source of one-carbon groups required for the biosynthesis of purines, thymidylate, methionine, and other important biomolecules. Also exhibits THF-independent aldolase activity toward beta-hydroxyamino acids, producing glycine and aldehydes, via a retro-aldol mechanism.
  Evidence for the pathway: by sequence model
